strcoa (cpd00327) in ModelSEED biochemistry

formula C39H66N7O17P3S, charge -4, mass 1030.0; SMILES CCCCCCCCCCCCCCCCCC(=O)SCCNC(=O)CCNC(=O)[C@H](O)C(C)(C)COP(=O)([O-])OP(=O)([O-])OC[C@H]1O[C@@H](n2cnc3c(N)ncnc32)[C@H](O)[C@@H]1OP(=O)([O-])[O-]; InChIKey SIARJEKBADXQJG-LFZQUHGESA-J

Synonyms: 3'-phosphonatoadenosine 5'-(3-{(3R)-3-hydroxy-2,2-dimethyl-4-[(3-{[2-(octadecanoylsulfanyl)ethyl]amino}-3-oxopropyl)amino]-4-oxobutyl} diphosphate); Stearoyl-CoA; Stearoyl-CoA (n-C18:0CoA); Stearyl coenzyme A; Stearyl-CoA; Stearyl-CoA (n-C18:0CoA); n-C18:0CoA; stearoyl-CoA

KEGG C00412; MetaCyc STEAROYL-COA; ChEBI 57394; BiGG stcoa

Formed in:
- 2 NAD + CO2 + Icosanoyl-CoA => 2 NADH + 2 H+ + Malonyl-CoA + strcoa (rxn01591, EC 2.3.1.119)
- 2 NADP + CO2 + Icosanoyl-CoA => 2 NADPH + 2 H+ + Malonyl-CoA + strcoa (rxn01592, EC 2.3.1.119)
- CoA + H+ + Octodecanoyl-ACP <=> strcoa + ACP (rxn05459, EC 2.3.1.3)
- NADPH + H+ + (2E)-Octadecenoyl-CoA => NADP + strcoa (rxn07575, EC 1.3.1.-, 1.3.1.38)
- FADH2 + (2E)-Octadecenoyl-CoA => FAD + strcoa (rxn08053, EC 1.3.99.3)
- ATP [inside] + CoA [inside] + H+ [inside] + ocdca [outside] <=> PPi [inside] + AMP [inside] + H+ [outside] + strcoa [inside] (rxn08454, EC 6.2.1.3)
- 2 NADPH + 3 H+ + Malonyl-CoA + Palmitoyl-CoA => H2O + 2 NADP + CoA + CO2 + strcoa (rxn09427)
- ATP + CoA + ocdca <=> PPi + AMP + strcoa (rxn09449, EC 6.2.1.3)
- 3 H2O + 3 NAD + 3 O2 + 3 CoA + Lignoceroyl-CoA => 3 NADH + 3 Acetyl-CoA + 3 H2O2 + 3 H+ + strcoa (rxn09463)
- H2O [inside] + ATP [inside] + strcoa [outside] => ADP [inside] + Phosphate [inside] + H+ [inside] + strcoa [inside] (rxn09845)
- H2O [inside] + ATP [inside] + strcoa [inside] => ADP [inside] + Phosphate [inside] + H+ [inside] + strcoa [outside] (rxn18905, EC 3.6.3.47)
- H2O [inside] + ATP [inside] + strcoa [inside] => ADP [inside] + Phosphate [inside] + H+ [outside] + strcoa [outside] (rxn27600, EC 3.6.3.47)
- ATP + CoA + 4 H+ + Linoleate <=> PPi + AMP + strcoa (rxn38975, EC 6.2.1.3)
- ATP + CoA + 6 H+ + Linolenate <=> PPi + AMP + strcoa (rxn38976, EC 6.2.1.3)
- ATP + CoA + 2 H+ + Oleate <=> PPi + AMP + strcoa (rxn38977, EC 6.2.1.3)
- CoA + H+ + Stearoyl-[acyl-carrier protein] <=> strcoa + ACP (rxn40849)
- ATP [inside] + CoA [inside] + H+ [outside] + ocdca [outside] <=> PPi [inside] + AMP [inside] + H+ [inside] + strcoa [inside] (rxn53197)
- CoA + a stearoyl-[acp domain within a fatty acid synthase] <=> strcoa + an [acyl carrier protein] domain within a fatty acid synthase (rxn57463)
Consumed in:
- 0.1 Palmitoyl-CoA + 0.03 strcoa + 0.03 Myristoyl-CoA + 0.01 1ag3p_BS + 0.07 fa11coa + 0.17 fa12coa + 0.01 fa1coa + 0.2 fa3coa + 0.34 fa4coa + 0.05 fa6coa <=> CoA + 0.01 1,2-diacyl-sn-glycerol 3-phosphate (rxn05254, EC 2.3.1.51)
- Glycerol-3-phosphate + 0.1 Palmitoyl-CoA + 0.03 strcoa + 0.03 Myristoyl-CoA + 0.07 fa11coa + 0.17 fa12coa + 0.01 fa1coa + 0.2 fa3coa + 0.34 fa4coa + 0.05 fa6coa <=> CoA + 0.84 H+ + 0.01 1ag3p_BS (rxn05269, EC 2.3.1.15)
- O2 + 2 H+ + strcoa + 2 Ferrocytochrome b5 <=> H2O + Oleoyl-CoA + 2 Ferricytochrome b5 (rxn06134, EC 1.14.19.1)
- 2 NADH + 3 H+ + Malonyl-CoA + strcoa => H2O + 2 NAD + CoA + CO2 + Icosanoyl-CoA (rxn06135, EC 2.3.1.119)
- 2 NADPH + 3 H+ + Malonyl-CoA + strcoa => H2O + 2 NADP + CoA + CO2 + Icosanoyl-CoA (rxn06136, EC 2.3.1.119)
- H2O + strcoa => CoA + H+ + ocdca (rxn08444, EC 3.1.2.2)
- NADPH + O2 + 2 H+ + strcoa <=> 2 H2O + NADP + Octadecenoyl-CoA (rxn09458)
- O2 + strcoa => H2O2 + (2E)-Octadecenoyl-CoA (rxn09475, EC 1.3.3.6)
- 0.27 Palmitoyl-CoA + 0.05 strcoa + 0.06 Lauroyl-CoA + 0.1 Myristoyl-CoA + 0.02 Decanoyl-CoA + 0.01 1,2-Diacylglycerol, yeast-specific + 0.17 Hexadecenoyl-CoA + 0.09 Octadecynoyl-CoA + 0.24 Octadecenoyl-CoA <=> CoA + 0.01 Triglyceride (rxn09491)
- Glycerone-phosphate + 0.27 Palmitoyl-CoA + 0.05 strcoa + 0.06 Lauroyl-CoA + 0.1 Myristoyl-CoA + 0.02 Decanoyl-CoA + 0.17 Hexadecenoyl-CoA + 0.09 Octadecynoyl-CoA + 0.24 Octadecenoyl-CoA <=> CoA + 0.01 1-Acyl-glycerone 3-phosphate, yeast-specific (rxn09547)
- Glycerol-3-phosphate + 0.27 Palmitoyl-CoA + 0.05 strcoa + 0.06 Lauroyl-CoA + 0.1 Myristoyl-CoA + 0.02 Decanoyl-CoA + 0.17 Hexadecenoyl-CoA + 0.09 Octadecynoyl-CoA + 0.24 Octadecenoyl-CoA <=> CoA + 0.01 1-Acyl-sn-glycerol 3-phosphate (rxn09548)
- 0.27 Palmitoyl-CoA + 0.05 strcoa + 0.01 1-Acyl-sn-glycerol 3-phosphate + 0.06 Lauroyl-CoA + 0.1 Myristoyl-CoA + 0.02 Decanoyl-CoA + 0.17 Hexadecenoyl-CoA + 0.09 Octadecynoyl-CoA + 0.24 Octadecenoyl-CoA <=> CoA + 0.01 Phosphatidate, yeast-specific (rxn09555)
- Glycerol-3-phosphate + strcoa <=> CoA + 1-octadecanoyl-sn-glycerol 3-phosphate (rxn10204, EC 2.3.1.15)
- H+ + strcoa + 1-octadecanoyl-sn-glycerol 3-phosphate <=> CoA + 1,2-dioctadecanoyl-sn-glycerol 3-phosphate (rxn10213, EC 2.3.1.51)
- 0.1 Palmitoyl-CoA + 0.03 strcoa + 0.03 Myristoyl-CoA + 0.01 1ag3p_BS + 0.07 Iso-C17:0 CoA + 0.17 Anteiso-C17:0 CoA + 0.01 Iso-C14:0 CoA + 0.2 Iso-C15:0 CoA + 0.34 Anteiso-C15:0 CoA + 0.05 Iso-C16:0 CoA <=> CoA + 0.01 1,2-diacyl-sn-glycerol 3-phosphate (rxn10403, EC 2.3.1.51)
- Glycerol-3-phosphate + 0.1 Palmitoyl-CoA + 0.03 strcoa + 0.03 Myristoyl-CoA + 0.07 Iso-C17:0 CoA + 0.17 Anteiso-C17:0 CoA + 0.01 Iso-C14:0 CoA + 0.2 Iso-C15:0 CoA + 0.34 Anteiso-C15:0 CoA + 0.05 Iso-C16:0 CoA <=> CoA + 0.84 H+ + 0.01 1ag3p_BS (rxn10410, EC 2.3.1.15)
- 0.717 Palmitoyl-CoA + 0.06 strcoa + 0.022 Myristoyl-CoA + 0.052 cis-hexadec-7-enoyl-coa + 0.149 cis-octadec-9-enoyl-coa <=> generic acyl-coa for triacylglycerols (rxn12343)
- 0.02 Palmitoyl-CoA + 0.03 strcoa + 0.015 Myristoyl-CoA + 0.01 Episterol + 0.655 Hexadecenoyl-CoA + 0.01 Hexacosanoyl-CoA + 0.27 Octadecenoyl-CoA <=> CoA + 0.935 H+ + 0.01 episterol ester, yeast-specific (rxn13254)
- 0.02 Palmitoyl-CoA + 0.03 strcoa + 0.01 Ergosterol + 0.015 Myristoyl-CoA + 0.655 Hexadecenoyl-CoA + 0.01 Hexacosanoyl-CoA + 0.27 Octadecenoyl-CoA <=> CoA + 0.01 ergosterol-ester (rxn13257)
- 0.02 Palmitoyl-CoA + 0.03 strcoa + 0.015 Myristoyl-CoA + 0.01 Fecosterol + 0.655 Hexadecenoyl-CoA + 0.01 Hexacosanoyl-CoA + 0.27 Octadecenoyl-CoA <=> CoA + 0.935 H+ + 0.01 fecosterol ester, yeast-specific (rxn13287)
- 0.02 Palmitoyl-CoA + 0.03 strcoa + 0.01 Lanosterol + 0.015 Myristoyl-CoA + 0.655 Hexadecenoyl-CoA + 0.01 Hexacosanoyl-CoA + 0.27 Octadecenoyl-CoA <=> CoA + 0.935 H+ + 0.01 lanosterol ester, yeast-specific (rxn13335)
- 0.27 Palmitoyl-CoA + 0.05 strcoa + 0.06 Lauroyl-CoA + 0.1 Myristoyl-CoA + 0.02 Decanoyl-CoA + 0.17 Hexadecenoyl-CoA + 0.09 Octadecynoyl-CoA + 0.24 Octadecenoyl-CoA + 0.01 1-Acyl-sn-glycerol-3-phosphocholine, yeast-specific <=> CoA + 0.01 Lecithin (rxn13342)
- 0.02 Palmitoyl-CoA + 0.03 strcoa + 0.015 Myristoyl-CoA + 0.01 Zymosterol + 0.655 Hexadecenoyl-CoA + 0.01 Hexacosanoyl-CoA + 0.27 Octadecenoyl-CoA <=> CoA + 0.935 H+ + 0.01 zymosterol ester, yeast-specific (rxn13416)
- O2 + 2 H+ + strcoa + 2 Ferrocytochrome b5 <=> 2 H2O + Oleoyl-CoA + 2 Ferricytochrome b5 (rxn14024, EC 1.14.19.1)
- O2 + 2 H+ + strcoa + 2 FERROCYTOCHROME-B5 <=> 2 H2O + cis-octadec-9-enoyl-coa + 2 FERRICYTOCHROME-B5 (rxn17118, EC 1.14.19.1)
- 3 H+ + Malonyl-CoA + strcoa + 2 NADH-P-OR-NOP <=> H2O + CoA + CO2 + Icosanoyl-CoA + 2 NAD-P-OR-NOP (rxn19921, EC 2.3.1.119)
- H+ + Malonyl-CoA + strcoa <=> CoA + CO2 + 3-oxo-arachidoyl-CoA (rxn23551, EC 2.3.1.-)
- 2 NADH + Malonyl-CoA + strcoa <=> 2 NAD + CoA + CO2 + Icosanoyl-CoA (rxn30704)
- 2 NADPH + Malonyl-CoA + strcoa <=> 2 NADP + CoA + CO2 + Icosanoyl-CoA (rxn30705)
- strcoa + 1-octadecanoyl-sn-glycerol 3-phosphate <=> CoA + distearoyl phosphatidate (rxn37219, EC 2.3.1.51)
- 2 NADPH + 2 H+ + strcoa <=> 2 NADP + CoA + 1-octadecanol (rxn42526)
- strcoa + TRHL <=> CoA + 2-stearoyl-trehalose (rxn43554, EC 2.3.1.cz)
- 6 NADPH + 9 H+ + strcoa + 3 D-methylmalonyl-CoA + ACP <=> 3 H2O + 6 NADP + 4 CoA + 3 CO2 (rxn45246)
- Carnitine + strcoa <=> CoA + O-octadecanoyl-L-carnitine (rxn47088)
- strcoa + 2-O-sulfo-alpha,alpha-trehalose <=> CoA + 2'-stearoyl-trehalose-2 sulfate (rxn48293)
- O2 + 2 H+ + strcoa + 2 Fe(II)-[cytochrome b5] <=> 2 H2O + Oleoyl-CoA + 2 Fe(III)-[cytochrome b5] (rxn49297)
- O2 + 2 H+ + strcoa + Donor-H2 <=> 2 H2O + Oleoyl-CoA + Sulfur-Acceptors (rxn49681)
- strcoa + 1-Acyl-sn-glycerol 3-phosphate <=> CoA + a 1-acyl-2-octadecanoyl-sn-glycero-3-phosphate (rxn50173)
- strcoa + a 2-acyl-sn-glycero-3-phospho-D-myo-inositol <=> CoA + 1-octadecanoyl-2-acyl-sn-glycero-3-phospho-1D-myo-inositol (rxn50178)
- L-Serine + H+ + strcoa <=> CoA + CO2 + 2-amino-1-hydroxyicosan-3-one (rxn50224)
- strcoa + 1-16:0-2-lysophosphatidylinositol <=> CoA + 1-hexadecanoyl-2-octadecanoyl-sn-glycero-3-phospho-(1D-myo-inositol) (rxn50435)
- strcoa + 1-acyl-sn-glycero-3-phosphoglycerol (n-C16:0) <=> CoA + 1-hexadecanoyl-2-octadecanoyl-sn-glycero-3-phospho-(1'-sn-glycerol) (rxn50438)
- strcoa + 1-Palmitoylglycerol 3-phosphate <=> CoA + 1-hexadecanoyl-2-octadecanoyl-sn-glycero-3-phosphate (rxn50441)
- strcoa + 1-Palmitoylglycerophosphocholine <=> CoA + 1-hexadecanoyl-2-octadecanoyl-sn-glycero-3-phosphocholine (rxn50451)
- strcoa + 1-16:0-lysoPE <=> CoA + 1-hexadecanoyl-2-octadecanoyl-sn-glycero-3-phosphoethanolamine (rxn50456)
- strcoa + Sphinganine <=> CoA + H+ + N-(octadecanoyl)-sphinganine (rxn50518)
- Sphingoid + strcoa <=> CoA + H+ + N-octadecanoylsphing-4-enine (rxn50537)
- strcoa + 1-Acyl-sn-glycerol 3-phosphate <=> CoA + 1-(9Z-octadecenoyl)-2-octadecanoyl-sn-glycero-3-phosphate (rxn50618)
- strcoa + 1-(9Z-octadecenoyl)-sn-glycero-3-phospho-L-serine <=> CoA + 1-(9Z-octadecenoyl)-2-octadecanoyl-sn-glycero-3-phospho-L-serine (rxn50647)
- strcoa + 1',3'-bis-[1-acyl-sn-glycero-3-phospho]-glycerol <=> CoA + 1'-[1-acyl-2-octadecanoyl-sn-glycero-3-phospho],3'-[1-acyl,2-hydroxy-sn-glycero-3-phospho]-glycerol (rxn50704)
- strcoa + 1-Alkenylglycerophosphoethanolamine <=> CoA + 1-O-(1Z)-alkenyl-2-octadecanoyl-sn-glycero-3-phosphoethanolamine (rxn50719)
- strcoa + a 1-acyl-sn-glycero-3-phosphoethanolamine <=> CoA + 1-acyl-2-octadecanoyl-sn-glycero-3-phosphoethanolamine (rxn50722)
- NADPH + O2 + H+ + strcoa => 2 H2O + NADP + Oleoyl-CoA (rxn50743)
- strcoa + 2-mono-C18:1 <=> CoA + 1-octadecanoyl-2-(9Z-octadecenoyl)-sn-glycerol (rxn50754)
- strcoa + Hexadecanol <=> CoA + hexadecanyl octadecanoate (rxn50786)
- strcoa + 1-O-hexadecyl-2-acetyl-sn-glycerol <=> CoA + 1-O-hexadecyl-2-acetyl-3-octadecanoyl-sn-glycerol (rxn51298)
- strcoa + 1,2-diolein <=> CoA + 1,2-di-(9Z)-octadecenoyl-3-octadecanoyl-sn-glycerol (rxn51307)
- Cholesterol + strcoa <=> CoA + cholesteryl octadecanoate (rxn51609)
- strcoa + Hexadecasphinganine <=> CoA + H+ + N-octadecanoylhexadecasphinganine (rxn51644)
- strcoa + 1-Acylglycerophosphoinositol <=> CoA + a 1-acyl-2-octadecanoyl-sn-glycero-3-phospho-(1D-myo-inositol) (rxn51829)
- strcoa + a 2-acyl-sn-glycero-3-phospho-D-myo-inositol <=> CoA + 1-octadecanoyl-2-acyl-sn-glycero-3-phospho-(1D-myo-inositol) (rxn51830)
- 3 H+ + 3 Malonyl-CoA + strcoa <=> 4 CoA + 3 CO2 + 4-hydroxy-6-(2-oxononadecyl)pyran-2-one (rxn51886)
- 2 H+ + 2 Malonyl-CoA + strcoa <=> 3 CoA + 2 CO2 + 4-hydroxy-6-heptadecylpyran-2-one (rxn51888)
- 2 H+ + Malonyl-CoA + strcoa + Methylmalonyl-CoA => 3 CoA + 2 CO2 + 4-hydroxy-5-methyl-6-heptadecylpyran-2-one (rxn51893)
- strcoa + 1-heptadecanoyl-sn-glycero-3-phosphate <=> CoA + 1-heptadecanoyl-2-octadecanoyl-sn-glycero-3-phosphate (rxn51908)
- H+ + strcoa + oxidized [electron-transfer flavoprotein] <=> Reduced electron-transferring flavoprotein + (2E)-Octadecenoyl-CoA (rxn52428)
- Taurine + strcoa <=> CoA + H+ + N-octadecanoyl-taurine (rxn52891)
- Glycine + strcoa <=> CoA + H+ + N-octadecanoylglycine (rxn53135)
- strcoa + Serotonin <=> CoA + H+ + N-octadecanoyl-serotonin (rxn53143)
- O2 + 2-Oxoglutarate + strcoa => CO2 + Succinate + 2-hydroxyoctadecanoyl-CoA (rxn53739)
- strcoa + L-cysteinyl-[protein] <=> CoA + S-octadecanoyl-L-cysteinyl-[protein] (rxn54722)
- strcoa + L-lysyl-/S-(2E,6E,10E)-geranylgeranyl-L-cysteinyl-[protein] <=> CoA + H+ + N(6)-octadecanoyl-L-lysyl-/S-(2E,6E,10E)-geranylgeranyl-L-cysteinyl-[protein] (rxn54727)
- strcoa + Sphingoids <=> CoA + H+ + an N-octadecanoyl-sphingoid base (rxn55063)
- O2 + 2 H+ + strcoa + 2 reduced [2Fe-2S]-[ferredoxin] <=> 2 H2O + Oleoyl-CoA + 2 oxidized [2Fe-2S]-[ferredoxin] (rxn55447)
- strcoa + sphinga-4E,14Z-dienine <=> CoA + H+ + N-octadecanoyl-sphinga-4E,14Z-dienine (rxn55562)
- strcoa + Phytosphingosine <=> CoA + H+ + N-octadecanoyl-4-hydroxysphinganine (rxn55581)
- strcoa + heptadecasphing-4-enine <=> CoA + H+ + N-octadecanoyl-heptadecasphing-4-enine (rxn56354)
- strcoa + 1,2-dihexanoylglycerol <=> CoA + 1,2-dihexanoyl-3-octadecanoylglycerol (rxn56485)
- strcoa + 3-Dehydrosphinganine <=> CoA + H+ + N-octadecanoyl-3-oxosphinganine (rxn56910)
- strcoa + 2-(9Z-octadecenoyl)-sn-glycero-3-phosphoethanolamine <=> CoA + 1-18:0-2-18:1-phosphatidylethanolamine (rxn56951)
- strcoa + L-1-Lysophosphatidylethanolamine <=> CoA + 1-octadecanoyl-2-acyl-sn-glycero-3-phosphoethanolamine (rxn56952)
- strcoa + ETF-Oxidized <=> (2E)-Octadecenoyl-CoA + ETF-Reduced (rxn57064)
- strcoa + Sphingoids <=> CoA + H+ + an N-(stearoyl)-sphingoid base (rxn57093)
- NADPH + O2 + H+ + strcoa => 2 H2O + NADP + cis-octadec-9-enoyl-coa (rxn57875)
- NADH + H+ + strcoa <=> NAD + CoA + Octadecanal (rxn60070)